MIBiG BGC0001838: WLIP

Organism: Pseudomonas putida (NCBI taxon 303)
Biosynthetic class: NRPS, Type I
Locus: JN982333.1. Evidence linking the locus to the compound: Enzymatic assays
Annotation: completeness complete, quality questionable.

Compounds
- WLIP: C54H95N9O16, 1125.6897 Da; SMILES CCCCCCC[C@H](CC(=O)N[C@H](C(=O)N[C@@H](C(=O)N[C@@H]1[C@@H](C)OC(=O)[C@@H](NC(=O)[C@@H](CO)NC(=O)[C@](C(=O)[C@H](NC(=O)[C@H](NC(=O)[C@H](NC1=O)C(C)C)CC(C)C)CO)(N)CC(C)C)C(CC)C)CCC(=O)O)CC(C)C)O; bioactivity: Antifungal; structure evidence: MS/MS [doi:10.1021/acs.jafc.3c07360]; Other (XRD analyses ) [doi:10.1021/acs.jafc.3c07360]

Assembly line
Modules named Unk have no recorded position, so they may be out of order or listed twice.
Module Unk01 on wlpB (NRPS type1): adenylation selecting threonine. inactive
Module Unk02 on wlpB (NRPS type1): adenylation selecting valine. inactive
Module Unk03 on wlpB (NRPS type1): adenylation selecting leucine. inactive
Module Unk04 on wlpB (NRPS type1): adenylation selecting serine. inactive
Module Unk05 on wlpC (NRPS type1): adenylation selecting leucine. inactive
Module Unk06 on wlpC (NRPS type1): adenylation selecting serine. inactive
Module Unk07 on wlpC (NRPS type1): adenylation selecting isoleucine. inactive

Genes, in cluster order
- AFJ23822.1: sigma-54-dependent transcriptional regulator. predicted role: regulatory
- AFJ23823.1: acyl-COA dehydrogenase. predicted role: biosynthetic, additional; domains Acyl-CoA_dh_N, Acyl-CoA_dh_1
- AFJ23824.1: FMN reductase
- wlpB (AFJ23825.1): WLIP synthetase B. predicted role: biosynthetic; domain order Condensation_Dual - AMP-binding - PCP - Condensation_Dual - AMP-binding - PCP - Condensation_Dual - AMP-binding - PCP - Condensation_Dual - AMP-binding - PCP
- wlpC (AFJ23826.1): WLIP synthetase C. predicted role: biosynthetic; domain order Condensation_Dual - AMP-binding - PCP - Condensation_LCL - AMP-binding - PCP - Condensation_Dual - AMP-binding - PCP - Thioesterase - Thioesterase
- wlpD (AFJ23827.1): MacA-like protein. predicted role: transport
- wlpE (AFJ23828.1): MacB-like ABC transporter protein. predicted role: transport

References: doi:10.1021/acs.jafc.3c07360